Reaction: L-alanine [side 1] + L-cystine [side 2] = L-alanine [side 2] + L-cystine [side 1]
Mass and charge balanced. Transport between compartments.
Compounds:
- L-alanine (MNXM1105732; chebi:57972), C3H7NO2, charge 0, SMILES C[C@H]([NH3+])C(=O)[O-]
- L-cystine (MNXM927; chebi:35491), C6H12N2O4S2, charge 0, SMILES [NH3+][C@@H](CSSC[C@H]([NH3+])C(=O)[O-])C(=O)[O-]

The same reaction in each source database:
- BiGG: L-Alanine [extracellular] + L Cystine C6H12N2O4S2 [cytosol] = L-Alanine [cytosol] + L Cystine C6H12N2O4S2 [extracellular]
- VMH: L-alanine [cytosol] + L-cystine [extracellular] => L-alanine [extracellular] + L-cystine [cytosol]

Names: Transport of L-Cystine into the cell in exchange for L-Alanine by b0,+AT transporter at the apical surfaces of the membranes of small intestine and renal cells.

Source identifiers: BiGG CYSTALArBATtc, VMH CYSTALArBATtc
MetaNetX MNXR97011
